Reaction: 5-Methylthio-D-ribose 1-phosphate + 6-Methylpurine <-> Phosphate + 5'-Deoxy-5'-(methylthio)-6-methylpurine-ribonucleoside (SABIO-RK)

Homo sapiens: S-methyl-5'-thioadenosine phosphorylase (EC 2.4.2.28), MTAP (Q13126). Source: Purification and characterization of 5'-deoxy-5'-methylthioadenosine (MTA) phosphorylase from human liver (PMID 1903946).
  6-Methylpurine + 5-Methylthio-D-ribose 1-phosphate => Phosphate + 5'-Deoxy-5'-(methylthio)-6-methylpurine-ribonucleoside; tissue liver; pH 7, 37 °C; concentration(unknown compound) 4.444e-08 to 1.778e-07 M s^-1, Km(6-Methylpurine) 0.00019 ± 9e-06 M, concentration(5-Methylthio-D-ribose 1-phosphate) 0.0004 M